# dofetilide
Type: synthetic organic, approved drug

Targets:
- Kv10.1 [KCNH1] (channel blocker; pIC50 7.5; human; PMID 16949586)
- Kv11.1 [KCNH2] (channel blocker, inhibition, selective; pKi 8.2; human; PMID 17536794)